MNXR199711: leukotriene-C4 synthase

Reaction: RCTR1 = (7S,8S)-epoxy-resolvin + glutathione
Mass and charge balanced.
EC numbers: 4.4.1.20 (leukotriene-C4 synthase)

The same reaction in each source database:
- MetaCyc RXN-23016: RCTR1 <= (7S,8S)-epoxy-resolvin + glutathione
